EXOC3L2 (Homo sapiens): relations recorded in Comparative Toxicogenomics Database
Gene-to-gene relations here were derived automatically, often by joining two papers through a shared chemical. They need not mean that one gene acts on the other.

EXOC3L2 is affected by Aflatoxin B2 alpha [PMID 30157460]; Arsenic [PMID 25304211]; CGP 52608 [PMID 28238834]; Licochalcone B [PMID 33647349]; N(alpha)-methyl-L-tryptophan [PMID 31054353]; Resveratrol [PMID 23557933]; S-(1,2-dichlorovinyl)-L-cysteine [PMID 35811015]; benzo[a]pyrene [PMID 27901495, 30157460]; cisplatin [PMID 27392435]; fulvestrant [PMID 31601247]; hydralazine [PMID 17183730]; lipopolysaccharide [PMID 35811015]; maleic acid [PMID 28392987]; sunitinib [PMID 31533062]; triclosan [PMID 30510588]; valproic acid [PMID 17183730].
EXOC3L2 is in a complex with RORA.